Reaction: 7,2'-dihydroxy-4'-methoxy-isoflavanol carbocation intermediate 1 = 7,2'-dihydroxy-4'-methoxy-isoflavanol carbocation intermediate 2
Not balanced or not checked.
Compounds:
- 7,2'-dihydroxy-4'-methoxy-isoflavanol carbocation intermediate 1 (MNXM489188; seedM:cpd28766)
- 7,2'-dihydroxy-4'-methoxy-isoflavanol carbocation intermediate 2 (MNXM489189; seedM:cpd28767)

The same reaction in each source database:
- ModelSEED: 2 H+ + 7,2'-dihydroxy-4'-methoxy-isoflavanol carbocation intermediate 1 = 7,2'-dihydroxy-4'-methoxy-isoflavanol carbocation intermediate 2

Names: RXN-4344.c

Source identifiers: ModelSEED rxn28289
MetaNetX MNXR178248
